Automatic matches of the figure's words to Homo sapiens gene names (unchecked): PIWIL1, AGO2, DICER1, SCPEP1

Caption: miRNAs are processed according to the pathway described in .siRNAs come from exogenous double-stranded RNA (Exo-dsRNA; viral infection) or endogenous double-stranded RNA (Endo-dsRNA; reverse transcription or transposons). Like miRNAs, siRNAs are matured by Dicer associated with TRBP and then incorporated into the RISC complex mainly composed of Ago2. siRNAs play a role in cell defense after a viral infection, in the inhibition of transposon propagation, or in the simple regulation of gene expression.piRNAs are different from miRNAs and siRNAs mainly because of their origin and their maturation; they are derived from single-stranded RNAs and are not processed by Dicer. They are also a few nucleotides longer than miRNAs and siRNAs, are mainly present in germinal cell lines, and contribute to maintaining the genome integrity targeting transposable elements.
Paper: MicroRNAs: molecular features and role in cancer. Elodie Lages, et al. Front Biosci. ;17:2508-2540. PMC3815439, Figure 3
Pathway figure: MicroRNAs: molecular features and role in cancer
